Type: synthetic organic

Targets:
- δ receptor [OPRD1] (agonist, full agonist; pKi 7.1; human; PMID 9686407)
- κ receptor [OPRK1] (agonist, full agonist; pKi 7.8; human; PMID 9686407)
- μ receptor [OPRM1] (agonist, full agonist; pKi 8.8; human; PMID 9686407)

Ligand: normorphine